Organism: Clostridium tetani E88
Source: RegPrecise 3
Regulator type: RNA regulatory element
Size: 5 genes in 2 operons
Method: comparative genomics reconstruction; positions are relative to the first gene's start codon

Regulated operons:
- ribD-ribE-ribBA-ribH. Element: ACATCCTTCAGGGTT... at -254 (score 108.5). Genes: ribD (CTC00671): Diaminohydroxyphosphoribosylaminopyrimidine deaminase (EC 3.5.4.26) / 5-amino-6-(5-phosphoribosylamino)uracil reductase (EC 1.1.1.193); ribE (CTC00672): Riboflavin synthase alpha chain (EC 2.5.1.9); ribBA (CTC00673): 3,4-dihydroxy-2-butanone 4-phosphate synthase / GTP cyclohydrolase II (EC 3.5.4.25); ribH (CTC00674): 6,7-dimethyl-8-ribityllumazine synthase (EC 2.5.1.9).
- ribU. Element: AATATCTTCAGGGCG... at -211 (score 120.9). Genes: ribU (CTC00331): Substrate-specific component RibU of riboflavin ECF transporter.

Regulon: FMN regulon
Biological process: Riboflavin biosynthesis
Effector: Flavin mononucleotide
Regulator family: RF00050
Regulog: FMN - Clostridiaceae
